OptFlux repository model iVS941: Methanogenesis
Organism: Methanosarcina acetivorans C2A
16 reactions and 79 genes.
The model file names no subsystems; reactions are grouped by the subsystem or pathway that their identifiers have in BiGG, VMH, KEGG or MetaCyc, so a group may be only a fragment of its pathway.

reaction | equation | compartment | EC | gene rule | PMID
Methenyl H4SPt cyclohydrolase | formyltetrahydrosarcinapterin + H ⇌ H2O + methenyl tetrahydrosarcinapterin | cytosol | - | mch | -
coenzyme F420 dependent N 5 N 10 methenyltetrahydrosarcinapterin dehydrogenase | coenzyme ferredoxin 420 2 reduced + methenyl tetrahydrosarcinapterin ⇌ coenzyme ferredoxin 420 2 oxidized + H + N5 N10 methylene 5 6 7 8 tetrahydromethanopterin | cytosol | - | MA_RS23150 | -
coenzyme F420 dependent N 5 N 10 methenyltetrahydrosarcinapterin reductase | coenzyme ferredoxin 420 2 reduced + N5 N10 methylene 5 6 7 8 tetrahydromethanopterin ⇌ coenzyme ferredoxin 420 2 oxidized + N5 methyl tetrahydrosarcinapterin | cytosol | - | mer | -
F420 dependent NADP reductase | coenzyme ferredoxin 420 2 oxidized + H + Nicotinamide adenine dinucleotide phosphate reduced ⇌ coenzyme ferredoxin 420 2 reduced + NADP+ | cytosol | - | npdG | -
F420 Deydrogenase | coenzyme ferredoxin 420 2 reduced [cytosol] + 1.8 H [cytosol] + methanophenazine oxidized [cytosol] → coenzyme ferredoxin 420 2 oxidized [cytosol] + 1.8 H [extra_organism] + methanophenazine reduced [cytosol] | several | - | (fpoA and fpoB and fpoC and fpoD) or (MA_RS22865 and frhB) or (fpoF and fpoH and fpoI and MA1501 and MA1502 and fpoK and fpoL) or (mbhE and fpoM) or (MA_RS22845 and fpoN) or (MA_RS23820 and fpoO) or MA1509 | -
F420 Reducing Hydrogenase | coenzyme ferredoxin 420 2 oxidized + H2 → coenzyme ferredoxin 420 2 reduced | cytosol | - | (frhA and frhB) or fpoF or (MA_RS23575 and frhD and frhG) | -
Heterodisulphide reductase | 1.8 H [cytosol] + heterodisulfide [cytosol] + methanophenazine reduced [cytosol] → coenzyme b [cytosol] + coenzyme m [cytosol] + 1.8 H [extra_organism] + methanophenazine oxidized [cytosol] | several | - | hdrA2 or (hdrA and hdrB) or (hdrB and hdrC and MA_RS02750) or hdrD or MA_RS23055 or (MA_RS24160 and hdrE) | -
Methyl coenzyme M reductase | coenzyme b + methylcoenzyme m → methane + heterodisulfide | cytosol | - | mcrA and mcrB and mcrG | -
Dimethylamine methyltransferase | coenzyme m + dimethylamine → methylcoenzyme m + monomethylamine | cytosol | 2.1.1.247, 2.1.1.249 | mtbB or mtbB or (mtbB and mtbC) or mtbC or (mtbC and mtaA) or (MA_RS04415) or (mtaA) or (mtaA) or (mtaA) or (MA_RS21740) or (MA_RS22770) or (mtaA) or (MA_RS21740) or (MA_RS04475) or (MA_RS22925) or MA_RS23765 | -
Methyl H4SPT coenzyme M methyltransferase | coenzyme m [cytosol] + N5 methyl tetrahydrosarcinapterin [cytosol] + 1.7 Sodium [cytosol] ⇌ tetrahydrosarcinapterin [cytosol] + methylcoenzyme m [cytosol] + 1.7 Sodium [extra_organism] | several | - | mtrA or (MA_RS09385 and MA_RS01450 and mtrC and mtrD and mtrE and mtrH) or mtrH | -
carbon monoxide dehydrogenase / acetyl CoA synthase | Acetyl CoA + 2 ferredoxin oxidized 2[4Fe 4S] + H2O + tetrahydrosarcinapterin ⇌ CO2 + CoA + 2 ferredoxin reduced 2[4Fe 4S] + 2 H + N5 methyl tetrahydrosarcinapterin | cytosol | - | cdhA or cdhA or (cdhA and cdhB) or (cdhB and cdhC) or (cdhC and cdhD) or (cdhD and cdhD) or cdhD or acsC or (acsC and cooS) or cooS | -
Monomethylamine methyltransferase | coenzyme m + monomethylamine → methylcoenzyme m + Ammonium | cytosol | 2.1.1.247, 2.1.1.248 | MA0144 or (MA2972 and MA_RS00765) or (MA_RS15570 and mtbA) | -
Methanol coenzyme M methyltransferase | coenzyme m + Methanol → H2O + methylcoenzyme m | cytosol | 2.1.1.246, 2.1.1.90 | mtaB or mtaB or (mtaB and mtaC) or (mtaC) or mtaC ana mtaA | -
Methylthiol coenzyme M methyltransferase | coenzyme m + Dimethyl sulfide → Methanethiol + methylcoenzyme m | cytosol | - | mtbA or mtaA or mtaA or mtaA or mtaA or mtaA or (mtaA and mtaC) or mtaC or (mtaC and MA_RS04475) or (MA_RS22925) or MA_RS23765 | -
Trimethylamine methyltransferase | coenzyme m + trimethylamine → dimethylamine + methylcoenzyme m | cytosol | 2.1.1.247, 2.1.1.250 | mttB or (mttB and MA_RS02775) or (MA_RS04820 and mtaA) or (MA_RS04415) or (mtaA) or (mtaA) or (mtaA) or (MA_RS21740) or (MA_RS22770) or (mtaA) or (MA_RS21740) or (MA_RS04475) or (MA_RS22925) or MA_RS23765 | -
F420 noneducing Hydrogenase | 1.8 H [cytosol] + H2 [extra_organism] + methanophenazine oxidized [cytosol] → 1.8 H [extra_organism] + methanophenazine reduced [cytosol] | several | - | MA_RS05950 or (MA_RS05975 and MA_RS05955) or (MA_RS05980 and MA_RS05945) or MA_RS05970 | -

Genes: cdhA, cdhB, cdhC, cdhD, acsC, cooS, mtbB, mtbC, mtaA, MA_RS04415, MA_RS21740, MA_RS22770, MA_RS04475, MA_RS22925, MA_RS23765, fpoA, fpoB, fpoC, fpoD, MA_RS22865, frhB, fpoF, fpoH, fpoI, MA1501, MA1502, fpoK, fpoL, mbhE, fpoM, MA_RS22845, fpoN, MA_RS23820, fpoO, MA1509, MA_RS23150, mer, MA_RS05950, MA_RS05975, MA_RS05955, MA_RS05980, MA_RS05945, MA_RS05970, npdG, frhA, MA_RS23575, frhD, frhG, hdrA2, hdrA, hdrB, hdrC, MA_RS02750, hdrD, MA_RS23055, MA_RS24160, hdrE, mtaB, mtaC, ana, mcrA, mcrB, mcrG, MA0144, MA2972, MA_RS00765, MA_RS15570, mtbA, mch, mtrA, MA_RS09385, MA_RS01450, mtrC, mtrD, mtrE, mtrH, mttB, MA_RS02775, MA_RS04820